Lipid IV(A) biosynthesis in Francisella tularensis subsp. tularensis (strain WY96-3418)

Class: Glycolipid biosynthesis

Sub-pathway: lipid IV(A) from (3R)-3-hydroxytetradecanoyl-[acyl-carrier-protein] and UDP-N-acetyl-alpha-D-glucosamine
Step 2 of 6: UDP-3-O-acyl-N-acetylglucosamine deacetylase, gene lpxC (FTW_1902), UniProt A4J049, EC 3.5.1.108
  a UDP-3-O-[(3R)-3-hydroxyacyl]-N-acetyl-alpha-D-glucosamine + H2O = a UDP-3-O-[(3R)-3-hydroxyacyl]-alpha-D-glucosamine + acetate [RHEA:67816]
  Cofactors: Zn(2+)
  Function: Catalyzes the hydrolysis of UDP-3-O-myristoyl-N-acetylglucosamine to form UDP-3-O-myristoylglucosamine and acetate, the committed step in lipid A biosynthesis.
  Evidence for the pathway: by sequence model
Step 6 of 6: Tetraacyldisaccharide 4'-kinase, gene lpxK (FTW_0195), UniProt A4IW67, EC 2.7.1.130
  a lipid A disaccharide + ATP = a lipid IVA + ADP + H(+) [RHEA:67840]
  Evidence for the pathway: by sequence model
